IRF1 regulon (part 1 of 3)
Candida albicans SC5314, YEASTRACT+

Systematic name: C2_08890W_A
Product: uncharacterized protein
Targets: 5027 genes: 0 with DNA binding evidence, 5027 with expression evidence, 0 with both
Sign: positive means that the factor raises the gene's expression

RNA-seq analysis - TF Over-expression vs WT (indirect evidence; PMID 36004328). Strain CEC5348. Condition: Grown overnight in YPD medium and diluted in fresh YPD medium to OD600 of 0.1 and grown for 2 h upon induction at 30°C. Transcription factor gene overexpression. Genes negatively regulated (1831):
AAF1, AAH1, ABC1, ABP140, ACC1, ACH1, ACO2, ACP12, ADA2, ADE4, ADE5,7, ADE6, AFG3, AHA1, AIP2, ALA1, ALD5, ALG7, ALO1, ALP1, ALR1, ANB1, ANP1, APC1, APM1,
APN2, APT1, ARC1, ARG4, ARG81, ARL1, ARO1, ARO2, ARO3, ARO4, ARP1, ARX1, ASC1, ASE1, ASH2, ASK1, ASN1, ATO1, ATO2, ATP1, ATP19, ATP4, ATS1, AXL2, BAS1,
BAT21, BAT22, BCK1, BEM1, BEM3, BFR1, BIO2, BLM3, BMS1, BMT1, BMT6, BNI1, BNI4, BOI2, BRN1, BUB1, BUD21, BUD22, BUD23, BUD31, C1_00160C_A, C1_00200C_A, C1_00210C_A, C1_00460W_A, C1_00470C_A,
C1_00510W_A, C1_00520W_A, C1_00540C_A, C1_00570C_A, C1_00790W_A, C1_00980W_A, KRP1, C1_01150C_A, C1_01160C_A, HOT1, C1_01470W_A, C1_01530C_A, C1_01580W_A, C1_01590C_A, C1_01750W_A, NRI2, C1_01860W_A, C1_01910W_A, C1_01940C_A, C1_02030C_A, C1_02090C_A, C1_02240W_A, C1_02310C_A, C1_02370C_A, C1_02430C_A,
C1_02450C_A, C1_02730W_A, RSC2, C1_02770W_A, C1_02830W_A, C1_02850W_A, C1_02900C_A, C1_02960C_A, C1_03040W_A, C1_03260W_A, C1_03280W_A, ARP7, C1_03370W_A, C1_03410W_A, C1_03440C_A, C1_03460C_A, C1_03620C_A, C1_03630W_A, C1_03790C_A, C1_03830C_A, C1_03870C_A, C1_04040C_A, C1_04180W_A, C1_04370C_A, C1_04510W_A,
C1_04530C_A, C1_04600C_A, C1_04620W_A, NEO1, C1_04710C_A, C1_04790W_A, C1_04820C_A, C1_04910C_A, C1_04930C_A, C1_05120W_A, C1_05190C_A, C1_05200C_A, C1_05210C_A, C1_05220C_A, C1_05230W_A, C1_05270C_A, C1_05360C_A, C1_05380C_A, C1_05390C_A, C1_05610W_A, C1_05630C_A, C1_05650W_A, C1_05660C_A, C1_05720W_A, C1_05730W_A,
C1_05740C_A, RSC9, C1_05790W_A, C1_05800C_A, C1_05950C_A, C1_06250W_A, C1_06340W_A, C1_06350W_A, C1_06380C_A, C1_06400C_A, C1_06440C_A, C1_06470W_A, C1_06500W_A, C1_06530C_A, C1_06540C_A, C1_06590C_A, C1_06630W_A, C1_06760C_A, C1_06770W_A, C1_06800W_A, C1_06820W_A, C1_06890C_A, C1_06910C_A, C1_06980C_A, C1_07050C_A,
C1_07090C_A, C1_07130C_A, C1_07150W_A, C1_07210C_A, C1_07340W_A, C1_07470C_A, C1_07490C_A, C1_07510W_A, C1_07570C_A, C1_07660W_A, C1_07790C_A, C1_07810C_A, C1_07950C_A, C1_07960W_A, C1_08110W_A, C1_08440C_A, C1_08520C_A, C1_08630W_A, PRP11, C1_08700W_A, C1_08710W_A, C1_08820C_A, C1_08920W_A, C1_08970W_A, MNN47,
C1_09280W_A, C1_09330W_A, C1_09350W_A, C1_09390W_A, C1_09430W_A, C1_09470C_A, C1_09500W_A, C1_09540W_A, C1_09570W_A, C1_09620C_A, C1_09710C_A, C1_09790C_A, C1_09810W_A, C1_10080W_A, C1_10200C_A, C1_10250C_A, C1_10440W_A, C1_10470W_A, C1_10540C_A, C1_10620W_A, C1_10690W_A, C1_10710C_A, C1_10880W_A, C1_10910C_A, C1_10950C_A,
C1_10960W_A, C1_10970W_A, C1_11000C_A, C1_11050W_A, C1_11110C_A, C1_11160C_A, C1_11300C_A, C1_11410C_A, C1_11430W_A, C1_11620W_A, C1_11730W_A, C1_11770C_A, C1_11860W_A, C1_11880W_A, C1_11970C_A, CWP419, C1_12060C_A, C1_12250C_A, C1_12350W_A, C1_12440W_A, C1_12570C_A, C1_12610W_A, C1_12680W_A, C1_12750C_A, C1_12990W_A,
C1_13010W_A, C1_13030C_A, C1_13060C_A, C1_13130C_A, C1_13380W_A, C1_13720W_A, C1_13750C_A, C1_13820C_A, C1_14080W_A, C1_14090W_A, C1_14160W_A, RSC8, C1_14330W_A, AEP3, HMA1, C2_00320W_A, C2_00400C_A, C2_00410C_A, C2_00620C_A, C2_00650W_A, C2_00700W_A, C2_00790C_A, C2_00810C_A, C2_00820W_A, RSC4,
C2_00840W_A, C2_01030W_A, C2_01060C_A, C2_01070W_A, C2_01240C_A, C2_01340W_A, C2_01420C_A, C2_01510C_A, C2_01720C_A, C2_01750C_A, C2_02120W_A, C2_02170W_A, ZRC1, C2_02270C_A, C2_02540W_A, C2_02630W_A, C2_02660W_A, C2_02710C_A, C2_02720W_A, C2_02750C_A, MUD2, C2_02820C_A, C2_02930C_A, C2_02960C_A, C2_03000C_A,
C2_03130W_A, C2_03410W_A, C2_03420C_A, C2_03450W_A, C2_03550C_A, C2_03560C_A, C2_03570C_A, C2_03780C_A, C2_03830W_A, SMX2, C2_03910C_A, C2_03950W_A, C2_04080W_A, C2_04120C_A, C2_04380C_A, CIS303, C2_04570W_A, C2_04700C_A, C2_04780W_A, C2_04790C_A, C2_04820W_A, C2_04870C_A, C2_05020W_A, C2_05040C_A, C2_05050C_A,
C2_05080C_A, C2_05160C_A, C2_05220C_A, C2_05270W_A, C2_05300C_A, C2_05410W_A, C2_05480C_A, C2_05490W_A, C2_05510C_A, C2_05520W_A, C2_05530C_A, SNP1, C2_05600W_A, C2_05640W_A, C2_05670C_A, C2_05710C_A, C2_05750W_A, C2_05800C_A, C2_05830C_A, C2_05840W_A, C2_05870W_A, C2_05880W_A, C2_05960C_A, C2_06090W_A, C2_06120C_A,
C2_06160W_A, C2_06200C_A, C2_06230W_A, C2_06260W_A, C2_06480W_A, C2_06850W_A, C2_06920C_A, C2_06930C_A, C2_06950C_A, C2_07000W_A, C2_07010W_A, C2_07020C_A, C2_07030C_A, C2_07040W_A, HSH49, SNF12, C2_07110C_A, C2_07190C_A, C2_07290W_A, C2_07360W_A, C2_07370W_A, C2_07610C_A, C2_07680W_A, C2_07740W_A, C2_07800W_A,
C2_07810W_A, C2_07860W_A, C2_07910C_A, C2_07920W_A, C2_08020C_A, C2_08090W_A, C2_08180C_A, C2_08530C_A, C2_08650W_A, C2_09100C_A, C2_09290W_A, C2_09310C_A, PPR11, RHA1, C2_09500W_A, C2_09600C_A, C2_09610W_A, C2_09620W_A, C2_09630C_A, C2_09660W_A, COE1, C2_09830C_A, PPR7, MIG2, C2_10740C_A,
ORC2, C2_10790C_A, C2_10810W_A, C2_10820C_A, C2_10830W_A, C2_10850C_A, C3_00100W_A, C3_00120W_A, C3_00150W_A, C3_00170C_A, C3_00340W_A, C3_00420W_A, C3_00450C_A, C3_00470W_A, C3_00500C_A, C3_00530C_A, C3_00660W_A, C3_00730W_A, C3_00830C_A, C3_00840C_A, C3_00950C_A, NDU1, C3_01190C_A, C3_01430W_A, C3_01520C_A,
C3_01560W_A, C3_01610W_A, C3_01660W_A, C3_01670W_A, SCM3, C3_01780C_A, C3_01800C_A, C3_01850W_A, C3_02020W_A, C3_02040C_A, C3_02070C_A, PSP2, C3_02180C_A, C3_02190C_A, C3_02350W_A, STH1, C3_02670W_A, C3_02760C_A, NSG2, C3_02840W_A, C3_03070W_A, C3_03110W_A, C3_03200C_A, C3_03260W_A, C3_03310C_A,
C3_03440C_A, C3_03470W_A, C3_03570C_A, C3_03770C_A, C3_03820C_A, C3_04150W_A, C3_04370C_A, SNU13, C3_04510W_A, C3_04590W_A, C3_04810C_A, C3_05120C_A, C3_05140C_A, C3_05160C_A, C3_05290C_A, C3_05320W_A, C3_05440C_A, C3_05450C_A, C3_05800W_A, C3_05840W_A, C3_05860C_A, C3_05880C_A, C3_05940C_A, C3_05950W_A, C3_06050C_A,
C3_06150W_A, C3_06160C_A, C3_06240C_A, C3_06260C_A, C3_06370C_A, C3_06390W_A, C3_06420C_A, C3_06440W_A, C3_06640W_A, C3_06740W_A, C3_06760W_A, C3_06800C_A, C3_06830C_A, C3_07110W_A, C3_07140C_A, C3_07170C_A, C3_07390C_A, C3_07400W_A, C3_07420W_A, PRP19, C3_07550C_A, C3_07600W_A, C3_07650C_A, C3_07690C_A, C3_07700W_A,
C3_07800C_A, C3_07900C_A, C4_00230W_A, C4_00330C_A, C4_00380W_A, C4_00410W_A, C4_00460C_A, C4_00470C_A, C4_00490W_A, C4_00530C_A, C4_00660W_A, C4_00690C_A, C4_00740W_A, C4_00800W_A, C4_00810C_A, C4_00820W_A, C4_00880W_A, C4_00940W_A, C4_01120C_A, C4_01130C_A, C4_01240C_A, C4_01340W_A, C4_01420W_A, C4_01500W_A, C4_01580C_A,
C4_01600C_A, C4_01610C_A, C4_01650C_A, C4_01820C_A, C4_01990W_A, C4_02090C_A, C4_02260C_A, C4_02430W_A, SLX4, CAC1, C4_02770C_A, C4_02780W_A, C4_02850W_A, C4_02960W_A, C4_03040W_A, DNF3, C4_03140C_A, C4_03150W_A, C4_03170W_A, C4_03230C_A, CPD2, C4_03680C_A, C4_03720C_A, C4_03750C_A, C4_03780C_A,
C4_03830W_A, C4_04020C_A, C4_04090C_A, C4_04130W_A, C4_04240C_A, C4_04350W_A, C4_04390W_A, SAK1, C4_04490C_A, C4_04500C_A, C4_04510W_A, C4_04520W_A, C4_04650W_A, C4_04760C_A, C4_04810C_A, C4_04820C_A, C4_04920W_A, C4_05010W_A, C4_05180C_A, PIS1, C4_05260W_A, C4_05330C_A, C4_05400C_A, C4_05630W_A, C4_05650W_A,
C4_05790W_A, C4_05820W_A, C4_05850C_A, C4_05860W_A, C4_05980C_A, C4_06140C_A, C4_06170C_A, C4_06210C_A, C4_06290W_A, C4_06450W_A, C4_06470W_A, CCJ1, C4_06680C_A, C4_06790W_A, RVB1, C4_06840W_A, C4_06850C_A, C4_06910W_A, C4_06940C_A, C4_06950W_A, C4_06960W_A, MNN46, C4_07000W_A, C4_07060W_A, C4_07080C_A,
BRR2, C4_07130W_A, C4_07140W_A, C4_07150W_A, C4_07160W_A, C4_07170C_A, C5_00030W_A, C5_00050W_A, C5_00060C_A, C5_00120W_A, C5_00150C_A, C5_00160W_A, C5_00250C_A, C5_00260W_A, C5_00280C_A, C5_00310C_A, C5_00320W_A, C5_00350C_A, C5_00380W_A, C5_00550C_A, C5_00780C_A, C5_00820W_A, C5_00850C_A, C5_00920W_A, SET5,
C5_01000C_A, C5_01020C_A, C5_01050C_A, C5_01070C_A, C5_01090C_A, C5_01110W_A, PPR4, C5_01220W_A, C5_01300C_A, C5_01310W_A, C5_01430C_A, C5_01490C_A, C5_01540W_A, C5_01610W_A, C5_01710C_A, C5_01730W_A, C5_01870W_A, RIB2, C5_02010C_A, C5_02020C_A, C5_02070C_A, C5_02280C_A, C5_02320C_A, C5_02330W_A, OPY1,
BUD32, C5_02590C_A, C5_02660C_A, C5_02730C_A, C5_02740W_A, C5_02780W_A, C5_02810W_A, SPT8, C5_02990W_A, RUT1, C5_03100C_A, C5_03290C_A, LSM7, C5_03410C_A, C5_03530C_A, C5_03550W_A, C5_03630C_A, C5_03640W_A, C5_03670C_A, C5_03700C_A, C5_03850W_A, C5_03920C_A, C5_03960W_A, C5_03970W_A, C5_04030W_A,
CWC25, C5_04120C_A, C5_04340W_A, C5_04350C_A, C5_04530W_A, CSU57, C5_04610W_A, C5_04620C_A, SPT4, C5_04710W_A, C5_04790C_A, C5_04840C_A, C5_04900C_A, C5_04910W_A, C5_05000C_A, C5_05250C_A, C5_05270C_A, C5_05340W_A, C6_00090W_A, C6_00170C_A, C6_00190W_A, C6_00230W_A, C6_00520W_A, SME1, C6_00540W_A,
C6_00550W_A, C6_00640C_A, C6_00690W_A, C6_00760W_A, C6_00920W_A, C6_00940C_A, AEP1, C6_01040C_A, C6_01350W_A, C6_01460C_A, C6_01550C_A, C6_01560W_A, C6_01780C_A, C6_01880W_A, C6_01890C_A, C6_01950C_A, C6_01980C_A, C6_02090C_A, C6_02140W_A, C6_02210W_A, C6_02230W_A, C6_02250W_A, C6_02290C_A, C6_02330W_A, C6_02350C_A,
C6_02380W_A, C6_02400W_A, C6_02430W_A, C6_02460C_A, C6_02690C_A, C6_02740W_A, C6_02880W_A, C6_02900C_A, C6_02960W_A, C6_03110C_A, EMF1, C6_03210C_A, C6_03220W_A, C6_03310W_A, C6_03380W_A, C6_03440W_A, C6_03460W_A, C6_03550C_A, C6_03730C_A, C6_03910C_A, C6_03950C_A, C6_04050W_A, C6_04080W_A, C6_04240W_A, C6_04290W_A,
C6_04320C_A, C6_04450W_A, C6_04530C_A, C7_00160C_A, C7_00210C_A, C7_00220W_A, C7_00250C_A, C7_00270W_A, C7_00330C_A, C7_00490C_A, C7_00500W_A, CTR9, C7_01000C_A, C7_01010W_A, C7_01020C_A, C7_01030C_A, C7_01160C_A, C7_01210C_A, C7_01270C_A, C7_01490W_A, C7_01570C_A, C7_01600W_A, C7_01660C_A, C7_01950W_A, C7_02000C_A,
C7_02100W_A, C7_02110W_A, C7_02120C_A, C7_02160W_A, C7_02340C_A, C7_02460C_A, C7_02600C_A, DOA10, C7_02930C_A, C7_03000C_A, SAP190, C7_03200C_A, C7_03210W_A, C7_03270W_A, C7_03400C_A, C7_03410C_A, C7_03460W_A, C7_03500W_A, C7_03560W_A, SDD3, C7_03660C_A, C7_03680W_A, C7_03760W_A, C7_03850W_A, C7_03880C_A,
C7_03890C_A, C7_03990C_A, C7_04140C_A, C7_04150W_A, C7_04200C_A, CAM1, CAN3, CAR1, CAS5, CBK1, CCC2, CCR4, CCT2, CCT3, CCT5, CCT6, CCT8, CDC14, CDC23, CDC37, CDC39, CDC45, CDC46, CDC47, CDC5,
CDC6, CDC60, CDC7, CDL1, CDR1, CDR2, CEF1, CEF3, CEM1, CET1, CFL2, CGT1, CHR1, CHS1, CHS3, CHS4, CHT1, CHT2, CHT3, CIC1, CIT1, CKA1, CKA2, CKB1, CKB2,
CLA4, CLB4, CLG1, CLN3, CMP1, CNH1, CNS1, CNT, COQ5, COX11, COX5, COX8, CPA2, CPR6, CRL1, CRZ2, NGS1, CR_00230W_A, CR_00310C_A, CR_00460C_A, CR_00490W_A, CR_00570W_A, CR_00670C_A, CR_00690C_A, CR_00700W_A,
CR_00710C_A, CR_00750C_A, CR_00810W_A, CR_00830W_A, CR_00890C_A, CR_01100C_A, CR_01220W_A, CR_01300W_A, NNF1, CR_01370C_A, CR_01380W_A, CR_01410C_A, CR_01420W_A, CR_01570W_A, CR_01600C_A, PRP24, CR_01710W_A, CR_01780W_A, CR_01950W_A, CR_02030C_A, FRK1, CR_02420W_A, CR_02550C_A, CR_02890C_A, CR_02930W_A,
MRP21, CR_03020C_A, CR_03080C_A, CR_03110W_A, CR_03160W_A, CR_03200C_A, VHT1, CR_03340C_A, CR_03350C_A, CR_03360W_A, CR_03400W_A, CR_03430W_A, CR_03460W_A, CR_03530W_A, CR_03580C_A, CR_03660C_A, CR_03700C_A, CR_03760W_A, CR_03840C_A, CR_03940W_A, CR_03950W_A, CR_03980W_A, CR_04020C_A, CR_04110W_A, CR_04120C_A,
CR_04140W_A, CR_04160C_A, CR_04170W_A, CR_04240C_A, CR_04270C_A, CR_04300W_A, CR_04310C_A, CR_04370W_A, CR_04450C_A, CR_04500C_A, CR_04560C_A, CR_04580W_A, CR_04600W_A, CR_04650W_A, BIR1, CR_05140W_A, CR_05150W_A, CR_05160C_A, CR_05360C_A, CR_05550C_A, CR_05760C_A, CR_05840W_A, VPS75, CR_05910W_A, CR_06040W_A,
CR_06140W_A, CR_06230W_A, CR_06330C_A, CR_06530W_A, CR_06680C_A, SPC97, CR_06790C_A, CR_06840W_A, CR_07020W_A, CR_07030C_A, CR_07080W_A, CR_07200W_A, CR_07260C_A, CR_07310W_A, CR_07320C_A, FUN30, CR_07670W_A, CR_07690W_A, DBP6, CR_07760W_A, CR_07910C_A, CR_08000C_A, CR_08110W_A, CR_08200C_A, CR_08280W_A,
CR_08310C_A, CR_08330W_A, CR_08440W_A, CR_08480C_A, CR_08500W_A, CR_08520C_A, UBC9, CR_08580C_A, CR_08590W_A, CR_08620C_A, CR_08640C_A, CR_08680C_A, CR_08930C_A, CR_08940W_A, CR_09050C_A, CR_09240C_A, CR_09310W_A, CR_09410W_A, CR_09440C_A, STU2, CR_09640C_A, CR_09740W_A, CR_09800C_A, CR_09830W_A, GNP2,
CR_09990W_A, CR_10060W_A, CR_10140W_A, CR_10170C_A, CR_10280W_A, CR_10400W_A, CR_10410C_A, CR_10460W_A, CR_10470C_A, BPL1, CR_10730C_A, CSM1, CR_10750C_A, CR_10760C_A, CR_10810C_A, SMD1, CR_10830C_A, CSI2, CSM3, CST20, CTA4, CTF5, CTF8, CTP1, CTR1,
CUP2, CYB5, CYC3, CYM1, CYS3, CYS4, CYT1, CYT2, DAD2, DAL1, DAL81, DAM1, DBF4, DBP2, DBP3, DBP5, DBP7, DBP8, DCR1, DDC1, DED1, DED81, DEF1, DFI1, DIM1,
DIP2, DJP1, DOT1, DOT4, DOT6, DPB2, DPS1-1, DRG1, DRS1, DUN1, DUS4, DUT1, DYN1, ECE1, ECM1, ECM17, ECM3, ECM33, ECM39, EDC3, EFB1, EFG1, EFT2, EGD1, EGD2,
EHT1, EIF4E, ELF1, ELP3, EMP24, EMP70, ENA21, ENG1, ENP1, ENP2, EPL1, ERB1, ERF1, ERG10, ERG12, ERG13, ERG2, ERG24, ERG5, ERG6, ERV25, ESC4, ESS1, EST1, EXG2,
EXM2, EXO1, FAD3, FAL1, FAS1, FAS2, FCA1, FCY2, FCY23, FET34, FGR16, FGR2, FGR39, FGR44, FHL1, FLO8, FLU1, FMT1, FRE30, FRE7, FRE9, FRP3, FRP6, FRS1, FRS2,
FUM11, FUN12, FUR1, FYV5, GAL1, GAL10, GAL102, GAL7, GAP1, GAP4, GAP5, GAR1, GBP2, GCD1, GCD11, GCD2, GCD6, GCD7, GCN1, GCN20, GCN3, GCR3, GDS1, GDT1, GIM5,
GIN4, GIS2, GIT1, GIT2, GIT3, GIT4, GLC7, GLE2, GLN4, GLR1, GNP3, GPI13, GPI8, GPT1, GPX2, GRF10, GRS1, GRX3, GSH2, GSP1, GUA1, GUK1, GUS1, GYP2, GZF3,
HAL9, HAM1, HAP3, HAP5, HAS1, HBR1, HBR3, HCA4, HCH1, HCR1, HDA1, HEM1, HEM3, HFL1, HFL2, HGH1, HGT1, HGT14, HGT16, HGT9, HHF1, HHF22, HHT2, HHT21, HIS1,
HIS3, HIS5, HMG1, HMT1, BIO5, HOC1, HOM2, HOS2, HPC2, HPT1, HRT1, HSP90, HST7, HTA1, HTA2, HTA3, HTB1, HTS1, HWP1, HXT5, HYM1, HYS2, IDH1, IDH2, IDI1,
IFH1, IFR2, IHD1, ILS1, ILV1, ILV2, IMH3, IML1, IMP4, INO1, IPL1, IPP1, IPT1, IQG1, IRO1, IRR1, ISW2, ITR1, JEN2, JIP5, KAP120, KAR3, KCH1, KCS1, KEL1,
KGD2, KIP2, KIP3, KRE30, KRR1, KRS1, KSP1, KTI11, KTI12, KTR2, LAB5, LAS1, LAT1, LCB2, LEA1, LIG1, LIP3, LRG1, LTE1, LTV1, LYS21, MAC1, MAK16, MAK21, MAK5,
MAS1, MAS2, MCD1, MCI4, MCM1, MCM2, MCM6, MSC7, MCU1, MDJ1, MDL2, MDN1, MDR1, MEC3, MED17, MED18, MED21, MED7, MEF2, MES1, MET10, MET28, MEU1, MEX67, MGE1,
MGM101, MIA40, MIG1, MIR1, MIS12, MIT1, MKC1, MLC1, MLH3, MLP1, MLT1, MNN10, MNN14, MNN2, MNN22, MNN23, MNN26, MP65, MPP10, C5_01700W_A, MPS1, MRP17, MRP2, MRP20, MRP7,
MRPL10, MRPL19, MRPL27, MRPL3, MRPL33, MRPL37, MRPL40, MRPL6, MRPL8, MRPS9, MRR1, MRS4, MRS7, MRT4, MSB1, MSH6, MSI3, MSK1, MSM1, MSS116, MSS51, MST1, MSU1, MSW1, MTG1,
MTG2, MTM1, MTO1, MTR2, MTS1, MUB1, MVD, MXR1, MYO2, NAG3, NAM2, NAM7, NAN1, NAT4, NCB2, NCS2, NDH51, NEP1, NGG1, NHP2, NIP7, NMA111, NMD3, NMD5, NOC2,
NOC4, NOG1, NOG2, NOP1, NOP10, NOP13, NOP14, NOP15, NOP4, NOP5, NOP6, NOP8, NOT3, NOT4, NOT5, NPL6, NRG1, NRP1, NSA1, NSA2, NTF2, NUC2, NUF2, NUP159, NUP188,
NUP49, NUP82, NUP85, OFD1, OGG1, OLE2, OP4, OPI1, OYE23, PAM16, PAM17, PAM18, PAN6, PAPALPHA, PBP2, PBS2, PDB1, PDC2, PDE1, PDE2, PDR17, PDS5, PDX1, PEA2, PEL1,
PES1, PET127, PET9, PEX4, PFK26, PGA26, PGA27, PGA32, PGA45, PGA6, PHA2, PHM5, PHM7, PHO100, PHO23, PHO4, PHO84, PHO87, PHO88, PHR1, PIF1, PIM1, PMA1, PMR1, PMT5,
PMT6, POL2, POL3, POL5, POL93, POM152, POP3, POP4, PPT1, PRE8, PRE9, PRP42, PRP5, PRP8, PRS1, PRS5, PRT1, PSF2, PSF3, PTC2, PTH1, PTP1, PUF3, PUP1, PUS4,
PUS7, PUT1, PUT2, PUT3, PWP1, PWP2, PYC2, QCR2, QCR8, QDR2, RAD18, RAD2, RAD23, RAD50, RAD51, RAD54, RAS1, RAT1, RBE1, RBF1, RBT7, RCA1, RCE1, RCH1, RCL1,
RDH54, REI1, REX2, REX3, RFA1, RFA2, RFC4, RFC5, RFG1, RHD2, RIA1, RIM2, RIM21, RIO2, RIT1, RIX7, RLI1, RLP24, RMS1, RMT2, RNA1, RNR1, RNR21, RNR3, ROA1,
ROM2, RPA12, RPA135, RPA190, RPA34, RPB11, RPB7, RPB8, RPC10, RPC11, RPC19, RPC31, RPC40, RPC53, RPF1, RPF2, RPL10, RPL10A, RPL11, RPL12, RPL13, RPL14, RPL15A, RPL16A, RPL17B,
RPL18, RPL19A, RPL2, RPL20B, RPL21A, RPL23A, RPL24A, RPL25, RPL27A, RPL28, RPL29, RPL3, RPL30, RPL32, RPL37B, RPL38, RPL39, RPL40B, RPL42, RPL43A, RPL4B, RPL5, RPL6, RPL7, RPL82,
RPL8B, RPL9B, RPN1, RPN3, RPN7, RPO21, RPO26, RPO41, RPP0, RPP1, RPP1A, RPP1B, RPP2A, RPP2B, RPR2, RPS1, RPS10, RPS12, RPS13, RPS14B, RPS15, RPS16A, RPS17B, RPS18, RPS19A,
RPS20, RPS21, RPS21B, RPS22A, RPS23A, RPS24, RPS25B, RPS26A, RPS27, RPS28B, RPS3, RPS30, RPS42, RPS4A, RPS5, RPS6A, RPS7A, RPS8A, RPS9B, RPT4, RRN11, RRN3, RRP15, RRP42, RRP6,
RRP8, RRP9, RRS1, RSM22, RTF1, RTG3, RVB2, SAH1, SAM2, SAM4, SAP5, SAS10, SCH9, SDA1, SDH4, SEC65, SEF1, SEN1, SEN2, SEO1, SEP7, SER2, SER33, SES1, SET1,
SET2, SET3, SET6, SFH5, SFI1, SFL1, SFL2, SFP1, SGD1, SGO1, SGS1, SGT1, SHA3, SHE3, SHM1, SHP1, SHY1, SIK1, SIN3, SKI2, SKI3, SKI8, SKN1, SLN1, SLP2,
SLU7, SMC1, SMC4, SMC5, SMC6, SMD2, SMD3, SMM1, SMP3, SMX4, SNF2, SNM1, SNT1, SOD3, SOF1, SOG2, SOK1, SPB1, SPB4, SPC34, SPE3, SPF1, SPL1, SPO7, SPP1,
SPT10, SRP40, SRP54, SSA2, SSB1, SSC1, SSF1, SSZ1, STI1, SUA71, SUB2, SUI2, SUI3, SUL2, SUN41, SUP35, SUV3, SVF1, SWC4, SWD1, SWI1, SWI6, SWR1, TAF145, TAF19,
TAZ1, TBF1, TCP1, TEM1, TFG1, THG1, THS1, TIF, TIF11, TIF3, TIF34, TIF35, TIF4631, TIM12, TIM13, TIM17, TIM23, TIM44, TIM50, TIM54, TMA19, TOM20, TOM40, TOM6, TOM7,
TOP2, TOS1, TPO4, TPT1, TRK1, TRM1, TRM2, TRM9, TRP2, TRP3, TRP4, TRP5, TRY2, TRY3, TSR1, TSR2, TUB1, TUB2, TUB4, TUF1, TYE7, TYS1, UBA4, UBI3, UBP1,
UBP6, UEC1, ULP2, ULP3, UME6, URA2, URA3, URA4, URA5, URA7, USO1, USO6, UTP13, UTP15, UTP18, UTP20, UTP21, UTP22, UTP4, UTP5, UTP8, UTP9, UTR2, VAC7, VAS1,
VPS23, VTC3, WHI3, WOR2, WOR4, WRS1, YBL053, YBN5, YBP1, YCS4, YDJ1, YHB5, YHM1, YMC1, YML6, YNK1, YOX1, YPD1, YPS7, YRB1, YST1, YTM1, YVH1, YWP1, ZCF17,
ZCF20, ZCF21, ZCF28, ZDS1, ZPR1, ZUO1

RNA-seq analysis - TF Over-expression vs WT (indirect evidence; PMID 36004328). Strain CEC5348. Condition: Grown overnight in YPD medium and diluted in fresh YPD medium to OD600 of 0.1 and grown for 2 h upon induction at 30°C. Transcription factor gene overexpression. Genes positively regulated (1700):
AAP1, AAT21, ABP1, ABP2, ACB1, ADAEC, ADH3, ADH4, ADH5, ADP1, ADR1, AFG1, AGT1, AFT2, AGA1, AGC1, AGO1, AHP1, AHP2, AKR1, ALG8, ALI1, ALK8, ALS6, ALT1,
AMN1, AMO1, AMS1, ANT1, AOX1, APE3, APG7, APM4, APR1, AQY1, ARA1, ARC18, ARC19, ARC35, ARC40, ARD, ARE2, ARF1, ARG3, ARG8, ARO8, ARO9, ARP3, ARP4, ARR3,
ASG1, ASH1, ASR1, ASR2, ASR3, ATC1, ATG1, ATG9, ATM1, ATO10, ATO9, ATP7, AUT7, AVT4, AXL1, AYR2, BBC1, BET4, BGL2, BGL22, BIG1, BMT7, BMT8, BPH1, BRG1,
BRO1, BUB3, BUD2, BUD20, BUL1, BUL4, BZZ1, C1_00030C_A, C1_00310W_A, C1_00420W_A, C1_00630W_A, C1_00700W_A, C1_00820W_A, C1_00830W_A, C1_00860W_A, C1_00880W_A, C1_01220C_A, C1_01340C_A, C1_01360C_A, C1_01490W_A, C1_01510W_A, C1_01610C_A, C1_01620C_A, C1_01710W_A, C1_01720C_A,
C1_01840C_A, C1_01890C_A, C1_01930W_A, C1_02040C_A, C1_02060W_A, ATG5, C1_02210W_A, C1_02220C_A, C1_02270C_A, C1_02320C_A, C1_02390W_A, C1_02470W_A, C1_02500W_A, MNN43, C1_02690C_A, PMP5, C1_02740C_A, C1_02780W_A, C1_02800W_A, C1_02950W_A, TCB3, C1_03120W_A, C1_03150C_A, C1_03170C_A, C1_03330C_A,
C1_03430W_A, SIP3, C1_03510C_A, C1_03660W_A, NUE2, C1_03940W_A, IFD1, C1_04150C_A, C1_04160C_A, C1_04200C_A, C1_04280C_A, C1_04340C_A, C1_04430C_A, C1_04440W_A, C1_04460C_A, C1_04470C_A, C1_04560W_A, REC8, C1_04700C_A, C1_04780C_A, C1_04860W_A, C1_04940C_A, C1_04960C_A, C1_05010C_A, C1_05160C_A,
C1_05370C_A, C1_05440C_A, C1_05550C_A, C1_05670W_A, C1_05690C_A, C1_05920W_A, C1_05970W_A, C1_05990C_A, C1_06030C_A, C1_06120C_A, C1_06160W_A, C1_06390W_A, C1_06480C_A, C1_06660W_A, C1_06670W_A, C1_06830W_A, C1_06840C_A, C1_06870C_A, C1_06920C_A, C1_07060C_A, RTT102, C1_07220W_A, C1_07390W_A, C1_07400C_A, C1_07450W_A,
C1_07590C_A, C1_07610C_A, C1_07640C_A, ECO1, C1_07840W_A, C1_07980C_A, C1_07990C_A, C1_08040W_A, OSH2, C1_08340C_A, C1_08530W_A, C1_08770W_A, C1_08800W_A, C1_08960W_A, C1_09000W_A, C1_09060C_A, C1_09070W_A, C1_09220W_A, C1_09240C_A, C1_09310C_A, C1_09320C_A, C1_09340C_A, C1_09520C_A, C1_09610W_A, C1_09650W_A,
C1_09700W_A, C1_09770W_A, CUB1, C1_09950C_A, C1_09980C_A, HNV1, C1_10060C_A, C1_10090C_A, C1_10130W_A, C1_10140C_A, C1_10170W_A, C1_10240C_A, C1_10280C_A, C1_10310W_A, C1_10320W_A, C1_10340W_A, C1_10350C_A, C1_10410W_A, GPC1, C1_10500W_A, C1_10520W_A, C1_10580C_A, TCB1, C1_10820C_A, C1_11010C_A,
C1_11080W_A, C1_11140W_A, C1_11180C_A, C1_11200W_A, C1_11270W_A, C1_11280W_A, C1_11290W_A, C1_11530C_A, C1_11570W_A, C1_11600W_A, C1_11670W_A, C1_11760C_A, C1_11800C_A, C1_11850W_A, C1_11890W_A, C1_11910W_A, C1_11950W_A, C1_11960C_A, C1_12090C_A, C1_12140W_A, C1_12150C_A, C1_12170C_A, C1_12280C_A, C1_12370W_A, C1_12400C_A,
C1_12430W_A, C1_12470W_A, C1_12480W_A, C1_12580W_A, C1_12640W_A, MMS2, C1_12660W_A, C1_12690C_A, C1_12700W_A, C1_12740W_A, RIB7, C1_12830C_A, C1_12840W_A, C1_12860C_A, C1_12880C_A, C1_12910W_A, C1_12920C_A, C1_13100W_A, C1_13190W_A, C1_13240W_A, C1_13260W_A, C1_13270W_A, C1_13290W_A, C1_13490C_A, C1_13500C_A,
C1_13590W_A, C1_13600W_A, C1_13650C_A, ATG12, C1_14030W_A, APL1, C1_14060W_A, C1_14180W_A, C1_14190C_A, C1_14250C_A, C1_14320C_A, C2_00060C_A, C2_00180C_A, C2_00270C_A, C2_00420W_A, C2_00510W_A, C2_00550W_A, C2_00630C_A, C2_00640W_A, C2_00740C_A, C2_00770W_A, C2_00940W_A, C2_01040W_A, C2_01050W_A, C2_01190C_A,
C2_01230W_A, C2_01250W_A, C2_01310W_A, RPN9, C2_01450C_A, C2_01530C_A, C2_01540W_A, C2_01660C_A, C2_01860C_A, C2_01870C_A, C2_01900C_A, C2_01910W_A, C2_01920C_A, C2_01930C_A, C2_01960C_A, C2_02110C_A, ZRT3, C2_02220C_A, C2_02390W_A, C2_02410W_A, C2_02420C_A, C2_02520W_A, C2_02530W_A, C2_02550C_A, C2_02570W_A,
BNA32, C2_02670C_A, C2_02700C_A, C2_02790C_A, C2_02840C_A, C2_02910W_A, BNA31, C2_03020C_A, C2_03110W_A, C2_03140C_A, C2_03150C_A, C2_03170W_A, C2_03290W_A, MNN41, C2_03760C_A, C2_04070C_A, C2_04100W_A, RIM111, C2_04320W_A, C2_04330C_A, TIF33, C2_04410W_A, C2_04480W_A, C2_04610C_A, C2_04670W_A,
C2_04730W_A, C2_04740C_A, C2_04750W_A, C2_04850C_A, C2_05060C_A, C2_05130W_A, C2_05400W_A, C2_05580W_A, C2_05770W_A, C2_05810W_A, C2_05820W_A, C2_05900W_A, C2_06270W_A, C2_06430C_A, C2_06440C_A, C2_06490W_A, C2_06510W_A, C2_06530W_A, SKY2, C2_06630C_A, C2_06710W_A, C2_06770W_A, C2_06780C_A, C2_06790W_A, C2_06890C_A,
C2_06990W_A, ZTA1, C2_07140W_A, C2_07180W_A, C2_07250C_A, C2_07280W_A, C2_07390C_A, C2_07420W_A, C2_07440C_A, C2_07510W_A, C2_07580W_A, C2_07630C_A, C2_07640W_A, C2_07650C_A, C2_07720C_A, C2_07790C_A, C2_07980W_A, C2_08150W_A, C2_08160C_A, C2_08170W_A, C2_08200W_A, C2_08330W_A, C2_08340C_A, C2_08450W_A, C2_08460C_A,
C2_08510W_A, C2_08520C_A, C2_08620W_A, C2_08690C_A, C2_08720W_A, C2_08740W_A, C2_08750W_A, C2_08850C_A, IRF1, RPN12, C2_08950W_A, C2_08990C_A, C2_09030W_A, C2_09050C_A, C2_09070C_A, C2_09240C_A, C2_09280C_A, C2_09480W_A, C2_09550C_A, C2_09560C_A, C2_09590C_A, C2_09650W_A, C2_09710C_A, C2_09810C_A, C2_09820W_A,
C2_09860C_A, C2_09910C_A, C2_09960W_A, C2_09980W_A, C2_10020C_A, C2_10050W_A, C2_10060C_A, C2_10070W_A, C2_10160W_A, C2_10170C_A, C2_10200W_A, C2_10300C_A, C2_10320C_A, C2_10330C_A, C2_10600W_A, C2_10650W_A, C2_10720C_A, C2_10870W_A, C3_00010C_A, C3_00030C_A, C3_00050C_A, C3_00190W_A, C3_00210C_A, C3_00310C_A, C3_00400C_A,
C3_00440W_A, EIS1, C3_00940W_A, C3_00990C_A, C3_01020W_A, C3_01060W_A, C3_01070C_A, C3_01130C_A, C3_01140W_A, C3_01180C_A, C3_01210C_A, C3_01220W_A, C3_01230C_A, C3_01280W_A, C3_01420C_A, C3_01540W_A, C3_01620W_A, C3_01640C_A, C3_01680C_A, C3_01690W_A, C3_01720C_A, C3_01820W_A, C3_01900C_A, C3_01950C_A, C3_02060W_A,
C3_02080W_A, C3_02140C_A, C3_02290W_A, C3_02330C_A, C3_02340W_A, C3_02410C_A, YSY6, C3_02570W_A, C3_02620C_A, C3_02660W_A, C3_02710W_A, C3_02720W_A, C3_02770C_A, C3_02850C_A, C3_02870C_A, C3_02900W_A, C3_02920W_A, C3_02930W_A, C3_02990C_A, C3_03080W_A, C3_03100C_A, C3_03130C_A, C3_03210W_A, C3_03230C_A, C3_03380W_A,
C3_03410C_A, C3_03510C_A, C3_03530W_A, C3_03680W_A, C3_03740W_A, C3_03760W_A, C3_03860W_A, C3_03920W_A, C3_03980C_A, C3_04100W_A, C3_04130W_A, C3_04190W_A, C3_04330C_A, C3_04350C_A, C3_04630W_A, C3_04650W_A, C3_04730C_A, C3_04800C_A, C3_04840C_A, C3_04870W_A, C3_04970C_A, C3_05090C_A, C3_05300C_A, C3_05360C_A, C3_05400C_A,
C3_05750C_A, C3_05760W_A, C3_05820W_A, C3_05850W_A, HAL3, C3_05990C_A, C3_06140W_A, C3_06170C_A, C3_06350W_A, C3_06490W_A, C3_06520C_A, C3_06540C_A, C3_06550C_A, C3_06560W_A, C3_06600C_A, C3_06660C_A, C3_06670C_A, C3_06680C_A, C3_06700C_A, C3_06710W_A, C3_06810W_A, IML3, C3_06970W_A, C3_06990W_A, C3_07050W_A,
C3_07070C_A, C3_07100C_A, C3_07120W_A, C3_07130W_A, C3_07280C_A, C3_07330W_A, C3_07350W_A, C3_07450C_A, EVP1, C3_07670W_A, C3_07760C_A, C3_07840C_A, C3_07850W_A, C4_00030C_A, C4_00050W_A, C4_00060W_A, C4_00070C_A, C4_00080C_A, C4_00170W_A, C4_00260W_A, C4_00290C_A, C4_00580W_A, C4_00590C_A, C4_00680W_A, YPP1,
C4_00840W_A, C4_00850C_A, C4_00860C_A, C4_00950C_A, SMF11, C4_01090C_A, C4_01290W_A, C4_01300W_A, C4_01430C_A, C4_01460C_A, C4_01510W_A, C4_01640C_A, C4_01760W_A, ATG11, C4_01830C_A, C4_01840C_A, C4_01860C_A, C4_01970W_A, C4_02040W_A, GPI14, C4_02110W_A, C4_02160C_A, C4_02200C_A, HQD2, C4_02330C_A,
C4_02340W_A, C4_02450W_A, C4_02460W_A, C4_02510W_A, C4_02570C_A, C4_02620C_A, C4_02660W_A, C4_02690W_A, C4_02720C_A, C4_02740W_A, C4_02860W_A, C4_02930W_A, C4_03000C_A, C4_03050C_A, C4_03090W_A, C4_03190W_A, C4_03300C_A, C4_03320W_A, C4_03370C_A, C4_03490C_A, C4_03500C_A, C4_03600C_A, C4_03710C_A, C4_03770W_A, C4_03810W_A,
C4_03920W_A, C4_03950C_A, C4_03990C_A, C4_04110W_A, C4_04120C_A, C4_04140W_A, C4_04160W_A, C4_04190C_A, C4_04200C_A, C4_04230W_A, C4_04250W_A, C4_04270W_A, C4_04330C_A, C4_04380C_A, C4_04400C_A, C4_04560C_A, C4_04660C_A, C4_04670C_A, C4_04800W_A, C4_04950W_A, C4_04980W_A, C4_04990C_A, C4_05000W_A, C4_05080C_A, C4_05200C_A,
C4_05310W_A, C4_05340W_A, C4_05390W_A, C4_05440C_A, C4_05580C_A, C4_05590W_A, SEG1, C4_05730W_A, C4_05800C_A, C4_05890W_A, C4_05900C_A, C4_06040W_A, C4_06280C_A, C4_06360C_A, C4_06440C_A, C4_06620C_A, C4_06670W_A, C4_06710W_A, C4_06730C_A, C4_07210W_A, C4_07260W_A, C5_00090C_A, C5_00100C_A, C5_00140C_A, C5_00230C_A,
C5_00390C_A, C5_00510W_A, C5_00580W_A, C5_00620W_A, C5_00800C_A, C5_01040W_A, C5_01200W_A, C5_01230C_A, C5_01260W_A, C5_01350W_A, C5_01420W_A, C5_01440C_A, C5_01530C_A, C5_01560C_A, C5_01880C_A, INP54, C5_02110W_A, C5_02130W_A, C5_02190C_A, C5_02200W_A, C5_02220C_A, SRG1, C5_02450W_A, C5_02520W_A, C5_02560C_A,
C5_02580W_A, C5_02640W_A, C5_02680W_A, C5_02690W_A, C5_02920W_A, C5_02980C_A, C5_03170C_A, C5_03260C_A, C5_03300C_A, C5_03430W_A, C5_03480C_A, C5_03490C_A, C5_03510C_A, C5_03650C_A, C5_03690W_A, C5_03710C_A, C5_03740W_A, C5_03770C_A, C5_03840W_A, C5_03870C_A, C5_03880C_A, C5_03910C_A, C5_03940C_A, C5_03980W_A, C5_04010C_A,
C5_04170W_A, C5_04260W_A, C5_04300C_A, C5_04320C_A, C5_04360C_A, C5_04380C_A, C5_04390C_A, C5_04460C_A, C5_04470C_A, C5_04690C_A, C5_04860C_A, C5_04870W_A, C5_04940W_A, C5_04950C_A, C5_04960W_A, C5_05020C_A, C5_05360C_A, C5_05510C_A, C6_00080C_A, C6_00180C_A, C6_00210W_A, C6_00220C_A, C6_00240C_A, C6_00250W_A, C6_00360C_A,
C6_00490W_A, C6_00500C_A, C6_00700C_A, C6_00710W_A, C6_00800C_A, C6_00930C_A, C6_00980C_A, C6_01300W_A, C6_01360W_A, C6_01370W_A, C6_01380C_A, C6_01400W_A, C6_01420C_A, C6_01470W_A, C6_01480W_A, PMP1, GBU1, C6_01940W_A, C6_02020C_A, C6_02030C_A, SLM2, CMI1, C6_02160W_A, C6_02180W_A, C6_02200C_A,
